LRAT: pathway-derived functional interactions
Reactome functional interaction network. Organism: Homo sapiens.

- LRAT acts on [catalysis] RBP1, RBP2.